A human disease entry

[Pathogens]
Propionibacterium acnes

[Drugs]
Tetracycline hydrochloride
Doxycycline
Doxycycline calcium
Minocycline hydrochloride
Tazarotene
Tretinoin
Adapalene
Trifarotene
Clindamycin phosphate and tretinoin
Adapalene and benzoyl peroxide
Benzoyl peroxide
Clindamycin phosphate and benzoyl peroxide
Benzoyl peroxide and erythromycin
Benzoyl peroxide and tretinoin
Clindamycin phosphate
Erythromycin
Sulfacetamide sodium
Dapsone
Clascoterone
Norgestimate and ethinyl estradiol
Sarecycline hydrochloride
Adapalene, benzoyl peroxide and clindamycin

The disease described above: Acne vulgaris
KEGG disease H01445
Category: Bacterial infectious disease

Acne is a chronic inflammatory disease of the pilosebaceous unit resulting from androgen-induced increased sebum production, altered keratinization, inflammation, and bacterial colonization of hair follicles on the face, neck, chest, and back by Propionibacterium acnes. P. acnes is a Gram-positive bacterium that forms part of the normal flora of the skin, oral cavity, large intestine, the conjunctiva and the external ear canal. Although P. acnes is primarily recognized for its role in acne, it's also famous as an opportunistic pathogen causing a range of postoperative and device-related infections.

[Parent group]
Anaerobic infection

[Classification]
Human diseases in ICD-11 classification > 14 Diseases of the skin > Skin disorders involving specific cutaneous structures > Disorders of the epidermis and epidermal appendages > Disorders of the hair follicle > Acne and related disorders > ED80  Acne
Genome-based classification of infectious diseases > Bacterial infections > Infections caused by actinobacteria

[Cross-references]
ICD-11: ED80
MeSH: D000152
MedlinePlus: 000873

[References]
Williams HC et al. Acne vulgaris. Lancet 379:361-72 (2012) doi:10.1016/S0140-6736(11)60321-8
Perry A and Lambert P. Propionibacterium acnes: infection beyond the skin. Expert Rev Anti Infect Ther 9:1149-56 (2011) doi:10.1586/eri.11.137
